Pathway figure: LINC01189-miR-586-ZEB1 feedback loop regulates breast cancer progression through Wnt/Beta-catenin signaling pathway
Paper: PMC8408558
Candidate Homo sapiens genes, from OCR of the figure and alias matching: GSK3B, CTNNB1, LRP6, ZEB1, TCF4, DKK3, DKK2, SFRP1, MIR586, LINC01189
